Reactions of EC class 3.4.23 outside named pathways (BKMS-react)

1. protein + H2O = peptides
   enzyme: pepsin A (EC 3.4.23.1); nepenthesin (EC 3.4.23.12); HIV-1 retropepsin (EC 3.4.23.16); Aspergillopepsin I (EC 3.4.23.18); Aspergillopepsin II (EC 3.4.23.19); pepsin B (EC 3.4.23.2); Penicillopepsin (EC 3.4.23.20); Rhizopuspepsin (EC 3.4.23.21); Endothiapepsin (EC 3.4.23.22); Mucorpepsin (EC 3.4.23.23); Candidapepsin (EC 3.4.23.24); saccharopepsin (EC 3.4.23.25); Rhodotorulapepsin (EC 3.4.23.26); Acrocylindropepsin (EC 3.4.23.28); Polyporopepsin (EC 3.4.23.29); gastricsin (EC 3.4.23.3); Pycnoporopepsin (EC 3.4.23.30); Scytalidopepsin A (EC 3.4.23.31); Scytalidopepsin B (EC 3.4.23.32); cathepsin E (EC 3.4.23.34); Phytepsin (EC 3.4.23.40); yapsin 1 (EC 3.4.23.41); thermopsin (EC 3.4.23.42); nodavirus endopeptidase (EC 3.4.23.44); HIV-2 retropepsin (EC 3.4.23.47); omptin (EC 3.4.23.49); cathepsin D (EC 3.4.23.5)
   note: natural substrates, generic, protein
   ids: MetaCyc 3.4.21.10-RXN,3.4.21.100-RXN,3.4.21.102-RXN,3.4.21.106-RXN,3.4.21.107-RXN,3.4.21.108-RXN,3.4.21.112-RXN,3.4.21.117-RXN,3.4.21.118-RXN,3.4.21.12-RXN,3.4.21.19-RXN,3.4.21.20-RXN,3.4.21.25-RXN,3.4.21.26-RXN,3.4.21.34-RXN,3.4.21.35-RXN,3.4.21.36-RXN,3.4.21.37-RXN,3.4.21.39-RXN,3.4.21.48-RXN,3.4.21.49-RXN,3.4.21.50-RXN,3.4.21.57-RXN,3.4.21.59-RXN,3.4.21.61-RXN,3.4.21.62-RXN,3.4.21.63-RXN,3.4.21.64-RXN,3.4.21.65-RXN,3.4.21.66-RXN,3.4.21.67-RXN,3.4.21.70-RXN,3.4.21.71-RXN,3.4.21.76-RXN,3.4.21.78-RXN,3.4.21.79-RXN,3.4.21.80-RXN,3.4.21.81-RXN,3.4.21.82-RXN,3.4.21.87-RXN,3.4.21.90-RXN,3.4.21.91-RXN,3.4.21.93-RXN,3.4.21.94-RXN,3.4.21.96-RXN,3.4.21.97-RXN,3.4.21.99-RXN,3.4.22.1-RXN,3.4.22.10-RXN,3.4.22.15-RXN,3.4.22.16-RXN,3.4.22.17-RXN,3.4.22.2-RXN,3.4.22.27-RXN,3.4.22.3-RXN,3.4.22.30-RXN,3.4.22.31-RXN,3.4.22.32-RXN,3.4.22.33-RXN,3.4.22.34-RXN,3.4.22.35-RXN,3.4.22.37-RXN,3.4.22.38-RXN,3.4.22.39-RXN,3.4.22.41-RXN,3.4.22.42-RXN,3.4.22.43-RXN,3.4.22.44-RXN,3.4.22.46-RXN,3.4.22.50-RXN,3.4.22.51-RXN,3.4.22.6-RXN,3.4.22.67-RXN,3.4.22.7-RXN,3.4.22.8-RXN,3.4.23.1-RXN,3.4.23.12-RXN,3.4.23.16-RXN,3.4.23.18-RXN,3.4.23.19-RXN,3.4.23.2-RXN,3.4.23.20-RXN,3.4.23.21-RXN,3.4.23.22-RXN,3.4.23.23-RXN,3.4.23.24-RXN,3.4.23.25-RXN,3.4.23.26-RXN,3.4.23.27-RXN,3.4.23.28-RXN,3.4.23.29-RXN,3.4.23.3-RXN,3.4.23.30-RXN,3.4.23.31-RXN,3.4.23.32-RXN,3.4.23.34-RXN,3.4.23.40-RXN,3.4.23.41-RXN,3.4.23.42-RXN,3.4.23.44-RXN,3.4.23.5-RXN,3.4.24.1-RXN,3.4.24.11-RXN,3.4.24.12-RXN,3.4.24.15-RXN,3.4.24.17-RXN,3.4.24.18-RXN,3.4.24.20-RXN,3.4.24.21-RXN,3.4.24.22-RXN,3.4.24.23-RXN,3.4.24.24-RXN,3.4.24.25-RXN,3.4.24.27-RXN,3.4.24.28-RXN,3.4.24.29-RXN,3.4.24.30-RXN,3.4.24.31-RXN,3.4.24.33-RXN,3.4.24.34-RXN,3.4.24.35-RXN,3.4.24.36-RXN,3.4.24.37-RXN,3.4.24.38-RXN,3.4.24.39-RXN,3.4.24.40-RXN,3.4.24.41-RXN,3.4.24.42-RXN,3.4.24.43-RXN,3.4.24.44-RXN,3.4.24.45-RXN,3.4.24.46-RXN,3.4.24.47-RXN,3.4.24.48-RXN,3.4.24.49-RXN,3.4.24.50-RXN,3.4.24.51-RXN,3.4.24.52-RXN,3.4.24.53-RXN,3.4.24.54-RXN,3.4.24.55-RXN,3.4.24.6-RXN,3.4.24.60-RXN,3.4.24.61-RXN,3.4.24.62-RXN,3.4.24.63-RXN,3.4.24.65-RXN,3.4.24.66-RXN,3.4.24.67-RXN,3.4.24.69-RXN,3.4.24.72-RXN,3.4.24.73-RXN,3.4.24.74-RXN,3.4.24.76-RXN,3.4.24.77-RXN,3.4.24.83-RXN,3.4.25.1-RXN,RXN-11694,RXN-11699,RXN-12014,RXN-12015,RXN-12018,RXN0-3182,RXN0-3221,RXN0-5103,RXN0-5195; BRENDA BS365037
2. H2O + angiotensinogen = angiotensin-1 + cleaved angiotensinogen
   enzyme: renin (EC 3.4.23.15)
   note: natural substrates
   ids: MetaCyc 3.4.23.15-RXN
3. prohormone + H2O = peptide
   enzyme: Pro-opiomelanocortin converting enzyme (EC 3.4.23.17)
   note: natural substrates, generic
   ids: MetaCyc 3.4.23.17-RXN
4. alpha factor + H2O = peptide
   enzyme: Barrierpepsin (EC 3.4.23.35)
   note: natural substrates, generic, protein
   ids: MetaCyc 3.4.23.35-RXN
5. chymosin substrate + H2O = peptide + H+
   enzyme: chymosin (EC 3.4.23.4)
   note: natural substrates, generic
   ids: MetaCyc 3.4.23.4-RXN
6. type IV prepilin + H2O = [protein] C-terminal glycine + N-terminal L-phenylalanyl-[type IV prepilin]
   enzyme: prepilin peptidase (EC 3.4.23.43)
   note: natural substrates, protein
   ids: MetaCyc 3.4.23.43-RXN
7. H2O + plasminogen = plasmin + peptide
   enzyme: plasminogen activator Pla (EC 3.4.23.48)
   note: natural substrates, generic
   ids: MetaCyc 3.4.23.48-RXN
8. H2O + authentic SQNY-PIVQ cleavage site = mature P17 matrix + p24 capsid protein
   enzyme: human endogenous retrovirus K endopeptidase (EC 3.4.23.50)
   note: natural substrates, protein
   ids: MetaCyc RXN-11145
9. H2O + beta-amyloid precursor protein = beta-cleaved soluble APP peptide + beta-cleaved C-terminal membrane-associated APP peptide
   enzyme: memapsin 2 (EC 3.4.23.46); memapsin 1 (EC 3.4.23.45)
   note: natural substrates, generic, protein
   ids: MetaCyc RXN-11697,RXN-11701
10. archaeal preflagellin + H2O = archaeal flagellin + leader sequence
   enzyme: preflagellin peptidase (EC 3.4.23.52)
   note: natural substrates
   ids: MetaCyc RXN-12619
11. [NiFe]-hydrogenase large subunit with unformed NiFe(CO)(CN)2 cofactor + H2O = C terminal 32 amino-acid peptide + holo-[NiFe]-hydrogenase large subunit
   enzyme: HycI peptidase (EC 3.4.23.51)
   note: natural substrates, generic, protein
   ids: MetaCyc RXN0-3364
12. polypeptide + H2O = peptides
   enzyme: napsin (EC 3.4.23.B1)
   note: natural substrates, generic, protein
   ids: BRENDA BS361837
13. FVNQHLCGSHLVEALYLVCGERGFFYTPKA + 3 H2O = FVNQHLCGSHLVEAL + Tyr + LVCGERGF + FYTPKA
   enzyme: Aspergillopepsin I (EC 3.4.23.18)
   note: natural substrates
   ids: BRENDA BS383164
14. proangiotensin + H2O = DRVYIH + PFHLLVYS
   enzyme: Aspergillopepsin I (EC 3.4.23.18)
   note: natural substrates
   ids: BRENDA BS383325
15. trypsinogen + H2O = trypsin + peptide fragment
   enzyme: pepsin A (EC 3.4.23.1); Aspergillopepsin I (EC 3.4.23.18)
   note: natural substrates, generic, protein
   ids: BRENDA BS383394
16. pro-insulin + H2O = insulin chain A + insulin chain B
   enzyme: Pro-opiomelanocortin converting enzyme (EC 3.4.23.17)
   note: natural substrates
   ids: BRENDA BS383314
17. amyloid precursor protein + H2O = C-terminal fragment + soluble N-terminal fragment APPbeta
   enzyme: memapsin 2 (EC 3.4.23.46)
   note: natural substrates, generic, protein
   ids: BRENDA BS413264
18. kappa-casein + H2O = casein macropeptide + para-kappa-casein
   enzyme: chymosin (EC 3.4.23.4)
   note: natural substrates
   ids: BRENDA BS394883
19. kappa-casein + H2O = caseinmacropeptide + para-kappa-casein
   enzyme: chymosin (EC 3.4.23.4)
   note: natural substrates
   ids: BRENDA BS394884
20. pro-alpha-mating factor + H2O = alpha-mating factor + pro-sequence of alpha-mating factor
   enzyme: yapsin 1 (EC 3.4.23.41)
   note: natural substrates, protein
   ids: BRENDA BS383309
21. pro-opiomelanocortin + H2O = opiomelanocortin + pro-sequence of opiomelanocortin
   enzyme: Pro-opiomelanocortin converting enzyme (EC 3.4.23.17)
   note: natural substrates, generic
   ids: BRENDA BS383321
22. angiotensinogen + H2O = angiotensin I + angiotensinogen propeptide
   enzyme: renin (EC 3.4.23.15)
   note: natural substrates, generic, protein
   ids: BRENDA BS383068
23. preflagellin + H2O = flagellin + preflagellin leader peptide
   enzyme: prepilin peptidase (EC 3.4.23.43)
   note: natural substrates, generic
   ids: BRENDA BS383304
24. pro-vasopressin + H2O = vasopressin + pro-sequence of vasopressin
   enzyme: Pro-opiomelanocortin converting enzyme (EC 3.4.23.17)
   note: natural substrates
   ids: BRENDA BS383324
25. prepilin type IV + H2O = pilin type IV + leader peptide
   enzyme: prepilin peptidase (EC 3.4.23.43)
   note: natural substrates, generic
   ids: BRENDA BS383306
26. prepilin type IV + H2O = pilin type IV + prepilin type IV leader peptide
   enzyme: prepilin peptidase (EC 3.4.23.43)
   note: natural substrates, generic
   ids: BRENDA BS383307
27. proproteinase A + H2O = pseudo-proteinaseA + peptide
   enzyme: saccharopepsin (EC 3.4.23.25)
   note: natural substrates, generic
   ids: BRENDA BS394964
28. proproteinase A + H2O = propeptide of proteinase A + proteinase A
   enzyme: saccharopepsin (EC 3.4.23.25)
   note: natural substrates, generic, protein
   ids: BRENDA BS394963
29. amyloid precursor protein + H2O = fragments of amyloid precursor protein
   enzyme: memapsin 1 (EC 3.4.23.45); memapsin 2 (EC 3.4.23.46)
   note: natural substrates
   ids: BRENDA BS394692
30. precursor of the large subunit of hydrogenase 2 + H2O = large subunit of hydrogenase 2 + propeptide of hydrogenase 2
   enzyme: HycD peptidase (EC 3.4.23.B20)
   note: natural substrates, generic, protein
   ids: BRENDA BS398998
31. casein + H2O = hydrolyzed casein
   enzyme: Aspergillopepsin II (EC 3.4.23.19); Scytalidopepsin B (EC 3.4.23.32); cathepsin E (EC 3.4.23.34)
   note: natural substrates, generic
   ids: BRENDA BS15305
32. bovine kappa-casein + H2O = para-kappa-casein + caseinomacropeptide
   enzyme: chymosin (EC 3.4.23.4)
   note: natural substrates, generic
   ids: BRENDA BS430916
33. nodavirus provirion + H2O = nodavirus mature virion
   enzyme: nodavirus endopeptidase (EC 3.4.23.44)
   note: natural substrates
   ids: BRENDA BS95046
34. C3 protein of complement system + H2O = fragments of C3 protein of complement system
   enzyme: plasminogen activator Pla (EC 3.4.23.48)
   note: natural substrates
   ids: BRENDA BS355652
35. casein + H2O = fragments of casein
   enzyme: Mucorpepsin (EC 3.4.23.23)
   note: natural substrates, generic
   ids: BRENDA BS355582
36. human alpha2-antiplasmin + H2O = fragments of alpha2-antiplasmin
   enzyme: plasminogen activator Pla (EC 3.4.23.48)
   note: natural substrates
   ids: BRENDA BS370486
37. Yersinia outer proteins + H2O = fragments of Yersinia outer proteins
   enzyme: plasminogen activator Pla (EC 3.4.23.48)
   note: natural substrates, generic, protein
   ids: BRENDA BS355653
38. precursor form of surfactant protein B + H2O = fragments of precursor form of surfactant protein B
   enzyme: napsin (EC 3.4.23.B1)
   note: natural substrates
   ids: BRENDA BS375249
39. beta-amyloid precursor protein APP + H2O = beta-amyloid protein + beta-amyloid precursor protein pre-peptide
   enzyme: memapsin 1 (EC 3.4.23.45); memapsin 2 (EC 3.4.23.46)
   note: natural substrates
   ids: BRENDA BS383085
40. chymotrypsinogen A + H2O = chymotrypsin + peptide fragment
   enzyme: Aspergillopepsin I (EC 3.4.23.18)
   note: natural substrates, generic, protein
   ids: BRENDA BS383099
41. Flp1 prepilin + H2O = Flp1 pilin + Flp1 prepilin leader peptide
   enzyme: prepilin peptidase (EC 3.4.23.43)
   note: natural substrates, generic
   ids: BRENDA BS383160
42. TadE prepseudopilin + H2O = TadE pseudopilin + TadE prepseudopilin leader peptide
   enzyme: prepilin peptidase (EC 3.4.23.43)
   note: natural substrates, generic
   ids: BRENDA BS383377
43. TadF prepseudopilin + H2O = TadF pseudopilin + TadF prepseudopilin leader peptide
   enzyme: prepilin peptidase (EC 3.4.23.43)
   note: natural substrates, generic
   ids: BRENDA BS383378
44. type IV Flp1 prepilin + H2O = type IV Flp1 pilin + type IV Flp1 prepilin leader peptide
   enzyme: prepilin peptidase (EC 3.4.23.43)
   note: natural substrates, generic
   ids: BRENDA BS383396
45. procarboxypeptidase Y + H2O = propeptide of carboxypeptidase Y + carboxypeptidase Y
   enzyme: saccharopepsin (EC 3.4.23.25)
   note: natural substrates, generic, protein
   ids: BRENDA BS394959
46. proproteinase B + H2O = propeptide of proteinase B + proteinase B
   enzyme: saccharopepsin (EC 3.4.23.25)
   note: natural substrates, generic, protein
   ids: BRENDA BS394965
47. IL-1R2 + H2O = fragments of IL-1R2
   enzyme: memapsin 1 (EC 3.4.23.45)
   note: natural substrates
   ids: BRENDA BS394878
48. amyloid precursor protein + H2O = amyloid beta protein 40 + amyloid beta protein 42
   enzyme: memapsin 2 (EC 3.4.23.46)
   note: natural substrates, generic, protein
   ids: BRENDA BS413262
49. amyloid-beta precursor protein + H2O = amyloid-beta protein 40 + amyloid-beta protein 42
   enzyme: memapsin 2 (EC 3.4.23.46)
   note: natural substrates, generic, protein
   ids: BRENDA BS413268
50. amyloid precursor protein + H2O = beta-amyloid peptide 40 + beta-amyloid peptide 42
   enzyme: memapsin 2 (EC 3.4.23.46)
   note: natural substrates, generic
   ids: BRENDA BS413263
51. amyloid-beta precursor protein + H2O = fragments of amyloid-beta precursor protein
   enzyme: memapsin 2 (EC 3.4.23.46)
   note: natural substrates, generic, protein
   ids: BRENDA BS413269
52. Swedish mutation of amyloid precursor protein + H2O = fragments of Swedish mutation of amyloid precursor protein
   enzyme: memapsin 2 (EC 3.4.23.46)
   note: natural substrates
   ids: BRENDA BS413617
53. DRVYIHPFHLLVYS + 3 H2O = DRVY + Ile-His + PFHLL + VYS
   enzyme: Aspergillopepsin I (EC 3.4.23.18)
   note: natural substrates
   ids: BRENDA BS383132
54. kappa-casein + H2O = para-kappa-casein + glycopeptide
   enzyme: chymosin (EC 3.4.23.4)
   note: natural substrates, generic
   ids: BRENDA BS431041
55. pro-vasopressin + H2O = neurophysin + glycopeptide
   enzyme: Pro-opiomelanocortin converting enzyme (EC 3.4.23.17)
   note: natural substrates, generic
   ids: BRENDA BS383323
56. K(dabsyl)-TSLLMAAPQ-Lucifer yellow + H2O = K(dabsyl)-TSLL + MAAPQ-Lucifer yellow
   enzyme: napsin (EC 3.4.23.B1)
   note: natural substrates
   ids: BRENDA BS375154
57. GspG prepseudopilin + H2O = GspG pseudopilin + GspG prepseudopilin leader peptide
   enzyme: prepilin peptidase (EC 3.4.23.43)
   note: natural substrates, generic
   ids: BRENDA BS448663
58. matrix-capsid polyprotein + H2O = DTGNNSQVSQNY + PIVQNLQGQMVH
   enzyme: HIV-1 retropepsin (EC 3.4.23.16)
   note: natural substrates
   ids: BRENDA BS448759
59. prepilin PilA + H2O = pilin PilA + prepilin PilA leader peptide
   enzyme: prepilin peptidase (EC 3.4.23.43)
   note: natural substrates, generic
   ids: BRENDA BS448856
60. prepilin EpdA + H2O = pilin EpdA + EpdA signal peptide
   enzyme: preflagellin peptidase (EC 3.4.23.52)
   note: natural substrates, generic
   ids: BRENDA BS448851
61. prepilin EpdB + H2O = pilin EpdB + EpdB signal peptide
   enzyme: preflagellin peptidase (EC 3.4.23.52)
   note: natural substrates, generic
   ids: BRENDA BS448852
62. prepilin EpdC + H2O = pilin EpdC + EpdC signal peptide
   enzyme: preflagellin peptidase (EC 3.4.23.52)
   note: natural substrates, generic
   ids: BRENDA BS448853
63. prepilin EpdD + H2O = pilin EpdD + EpdD signal peptide
   enzyme: preflagellin peptidase (EC 3.4.23.52)
   note: natural substrates, generic
   ids: BRENDA BS448854
64. prepilin EpdE + H2O = pilin EpdE + EpdE signal peptide
   enzyme: preflagellin peptidase (EC 3.4.23.52)
   note: natural substrates, generic
   ids: BRENDA BS448855
65. prepilin PilB + H2O = pilin PilB + prepilin PilB leader peptide
   enzyme: prepilin peptidase (EC 3.4.23.43)
   note: natural substrates, generic
   ids: BRENDA BS448857
66. prepilin PilC + H2O = pilin PilC + prepilin PilC leader peptide
   enzyme: prepilin peptidase (EC 3.4.23.43)
   note: natural substrates, generic
   ids: BRENDA BS448858
67. prepilin PilE1 + H2O = pilin PilE1 + prepilin PilE1 leader peptide
   enzyme: prepilin peptidase (EC 3.4.23.43)
   note: natural substrates, generic
   ids: BRENDA BS448859
68. protein Gc precursor + H2O = mature Gc protein + NSm domain V signal peptide
   enzyme: signal peptide peptidase (EC 3.4.23.B24)
   note: natural substrates, generic
   ids: BRENDA BS448882
69. protein NSm precursor + H2O = mature NSm protein + NSm domain I signal peptide
   enzyme: signal peptide peptidase (EC 3.4.23.B24)
   note: natural substrates, generic
   ids: BRENDA BS448883
70. beta-amyloid precursor protein + H2O = fragments of amyloid precursor protein
   enzyme: memapsin 2 (EC 3.4.23.46)
   note: natural substrates
   ids: BRENDA BS413291
71. beta-amyloid precursor protein + H2O = fragments of beta-amyloid precursor protein
   enzyme: memapsin 2 (EC 3.4.23.46)
   note: natural substrates
   ids: BRENDA BS413292
72. WHWLQLKQGQPMY + H2O = WHWLQL + KQGQPMY
   enzyme: Barrierpepsin (EC 3.4.23.35)
   note: natural substrates
   ids: BRENDA BS383409
73. protein + H2O = hydrolyzed protein
   enzyme: Candidapepsin (EC 3.4.23.24)
   note: natural substrates, protein
   ids: BRENDA BS74163
74. FVNQHLCGSHLVEALYLVCGERGFFYTPKA + 6 H2O = FVNQHL + CGSHL + VEAL + L-Tyr + LVCGERGF + L-Phe + YTPKA
   enzyme: Acrocylindropepsin (EC 3.4.23.28)
   note: natural substrates
   ids: BRENDA BS383163